butanoyl-CoA + acetyl-CoA = 3-oxohexanoyl-CoA + CoA
Rhea reaction RHEA:31111

Left side:
- butanoyl-CoA [butyryl-CoA(4−)]: CHEBI:57371; formula C25H38N7O17P3S, charge -4; SMILES CCCC(=O)SCCNC(=O)CCNC(=O)[C@H](O)C(C)(C)COP(=O)([O-])OP(=O)([O-])OC[C@H]1O[C@@H](n2cnc3c(N)ncnc32)[C@H](O)[C@@H]1OP(=O)([O-])[O-]
- acetyl-CoA [acetyl-CoA(4−)]: CHEBI:57288; formula C23H34N7O17P3S, charge -4; SMILES CC(=O)SCCNC(=O)CCNC(=O)[C@H](O)C(C)(C)COP(=O)([O-])OP(=O)([O-])OC[C@H]1O[C@@H](n2cnc3c(N)ncnc32)[C@H](O)[C@@H]1OP(=O)([O-])[O-]
Right side:
- 3-oxohexanoyl-CoA [3-oxohexanoyl-CoA(4−)]: CHEBI:62418; formula C27H40N7O18P3S, charge -4; SMILES CCCC(=O)CC(=O)SCCNC(=O)CCNC(=O)[C@H](O)C(C)(C)COP(=O)([O-])OP(=O)([O-])OC[C@H]1O[C@@H](n2cnc3c(N)ncnc32)[C@H](O)[C@@H]1OP(=O)([O-])[O-]
- CoA [coenzyme A(4−)]: CHEBI:57287; formula C21H32N7O16P3S, charge -4; SMILES CC(C)(COP(=O)([O-])OP(=O)([O-])OC[C@H]1O[C@@H](n2cnc3c(N)ncnc32)[C@H](O)[C@@H]1OP(=O)([O-])[O-])[C@@H](O)C(=O)NCCC(=O)NCCS
Reaction SMILES (left to right): CCCC(=O)SCCNC(=O)CCNC(=O)[C@H](O)C(C)(C)COP(=O)([O-])OP(=O)([O-])OC[C@H]1O[C@@H](N2C=NC3=C2N=CN=C3N)[C@H](O)[C@@H]1OP(=O)([O-])[O-].CC(=O)SCCNC(=O)CCNC(=O)[C@H](O)C(C)(C)COP(=O)([O-])OP(=O)([O-])OC[C@H]1O[C@@H](N2C=NC3=C2N=CN=C3N)[C@H](O)[C@@H]1OP(=O)([O-])[O-]>>CCCC(=O)CC(=O)SCCNC(=O)CCNC(=O)[C@H](O)C(C)(C)COP(=O)([O-])OP(=O)([O-])OC[C@H]1O[C@@H](N2C=NC3=C2N=CN=C3N)[C@H](O)[C@@H]1OP(=O)([O-])[O-].CC(C)(COP(=O)([O-])OP(=O)([O-])OC[C@H]1O[C@@H](N2C=NC3=C2N=CN=C3N)[C@H](O)[C@@H]1OP(=O)([O-])[O-])[C@@H](O)C(=O)NCCC(=O)NCCS
Status: approved, chemically balanced.
Gene Ontology function: GO:0003988 acetyl-CoA C-acyltransferase activity
Cross-references: Reactome R-HSA-77321.4; KEGG R01177
Specific form of: a medium-chain fatty acyl-CoA + acetyl-CoA = a medium-chain 3-oxoacyl-CoA + CoA (RHEA:78903)

Enzymes curated in Swiss-Prot (12 proteins, 8 organisms):
- Homo sapiens (Human): SCP2, Sterol carrier protein 2 (P22307; physiological direction right-to-left; by similarity); HADHB, Trifunctional enzyme subunit beta, mitochondrial (P55084; physiological direction right-to-left; experimental; PMID:1550553)
- Rattus norvegicus (Rat): Scp2, Sterol carrier protein 2 (P11915; physiological direction right-to-left; experimental; PMID:8063752, PMID:9325339); Hadhb, Trifunctional enzyme subunit beta, mitochondrial (Q60587; physiological direction right-to-left; by similarity)
- Bos taurus (Bovine): HADHB, Trifunctional enzyme subunit beta, mitochondrial (O46629; physiological direction right-to-left; by similarity); SCP2, Sterol carrier protein 2 (P07857; physiological direction right-to-left; by similarity)
- Gallus gallus (Chicken): SCP2, Sterol carrier protein 2 (Q07598; physiological direction right-to-left; by similarity)
- Macaca fascicularis (Crab-eating macaque) (Cynomolgus monkey): HADHB, Trifunctional enzyme subunit beta, mitochondrial (Q8HXX4; physiological direction right-to-left; by similarity)
- Mus musculus (Mouse): Scp2, Sterol carrier protein 2 (P32020; physiological direction right-to-left; by similarity); Hadhb, Trifunctional enzyme subunit beta, mitochondrial (Q99JY0; physiological direction right-to-left; by similarity)
- Oryctolagus cuniculus (Rabbit): SCP2, Sterol carrier protein 2 (O62742; physiological direction right-to-left; by similarity)
- Pan troglodytes (Chimpanzee): HADHB, Trifunctional enzyme subunit beta, mitochondrial (Q5R1W7; physiological direction right-to-left; by similarity)

Literature: PMID:9325339
